Pepb (MGI:MGI:97540)
Organism: Mus musculus
Type: Gene Ontology causal activity model

Annotated activities:
- Pepb acts causally upstream of or within proteolysis [curator inference: PMID 1235912]
- Pepb has tripeptide aminopeptidase activity [direct assay: PMID 204065]